Immunocytochemical localization of the adrenomedullin (ADM) receptor calcitonin receptor like receptor (CRLR) and receptor activity modifying protein (RAMP2)
Evidence for a functional adrenomedullin signaling pathway in the mouse retina. Jan Blom, et al. Mol Vis. 2012;18:1339-1353. PMC3369892, F4

Immunocytochemical localization of the adrenomedullin (ADM) receptor calcitonin receptor like receptor (CRLR) and receptor activity modifying protein (RAMP2). A: The ADM receptor CRLR-like immunoreactivity (LI) was localized near the outer segments of photoreceptors (diagonal arrow), in faint somata in the outer nuclear layer (ONL; horizontal arrow), in puncta in the outer plexiform layer (OPL; asterisk), in select cell somata in the inner nuclear layer (INL; arrowhead), in delicate puncta in the inner plexiform layer (IPL), and in numerous somata in the ganglion cell layer (GCL; vertical arrow). B: RAMP2-LI was localized near the photoreceptor outer segments (diagonal arrow), in somata in the ONL (horizontal arrow), and in somata in the INL (arrowhead) and GCL (vertical arrow). Scale bars=20 µm. C: western blot of mouse retinal homogenate probed with the same CRLR and RAMP2 antisera used for immunocytochemistry. Both antisera recognized single proteins with the correct molecular weights.
